EC 1.1.1.145: 3beta-hydroxy-DELTA5-steroid dehydrogenase (BRENDA) (part 8 of 9)
Reaction: a 3beta-hydroxy-DELTA5-steroid + NAD+ = a 3-oxo-DELTA5-steroid + NADH + H+

Temperature optimum:
- 25 °C (assay at); Pseudomonas sp. [Shikita 1979]
- 27 °C (assay at); Homo sapiens [Thomas 2002b, Thomas 2005, Thomas 2010]
- 30 °C (assay at); Mycobacterium tuberculosis [Thomas 2011a]
- 37 °C; Rattus norvegicus [Qujeq 2002]
- 37 °C (assay at); Rattus norvegicus, Sus scrofa, Homo sapiens [Coirini 2003b, McVey 2003, Nicolau-Solano 2006, Rajapaksha 2011, Prasad 2012]
- 40 °C (recombinant enzyme); Bufo gargarizans [Xu 2018]
- 40-45 °C; Homo sapiens [Rabe 1982]
- 45 °C; Streptomyces griseocarneus [Kerenyi 1975]

Temperature range:
- 20-55 °C; Homo sapiens [Rabe 1982]
- 30-50 °C (30°C: about 30% of maximal activity, 30°C: about 35% of maximal activity); Bufo gargarizans [Xu 2018]
- 5-65 °C (approx. 50% of maximal activity at 20°C and 45°C); Rattus norvegicus [Qujeq 2002]

pI:
- 8.68 (calculated from sequence); Bufo gargarizans [Xu 2018]

pH stability:
- 4.5-7.4 (circular dichroism shows that between pH 7.4 and 4.5, 3betaHSD2 retains its primarily alpha-helical character with a decrease in beta-helical content at lower pH values, whereas the beta-sheet content remains unchanged throughout. Titrating the pH back to 7.4 restores the original conformation); Homo sapiens [Prasad 2012]
- 4.5-7.4 (incubation with guanidinum hydrochloride shows a three-step cooperative unfolding of 3betaHSD2 from pH 7.4 to 4.5. With further decreases in pH, increasing concentrations of GdmHCl lead to rapid two-step unfolding that may represent complete loss of structure. Between pH 4 and 5, the two intermediate states appear stable. Stopped-flow kinetics show slower unfolding at around pH 4, where the protein is in a pseudostable state. At pH 4-5, 3betaHSD2 takes on a molten globule conformation that promotes the dual functionality of the enzyme); Homo sapiens [Prasad 2012]

Thermal stability:
- 37 °C (30 min, 50% loss of activity); Homo sapiens [Rabe 1982]
- 37 °C (3betaHSD2 becomes less stable when incubated with the individual lipids dipalmitoylphosphatidylglycerol or dipalmitoylphosphatidylcholine, as indicated by the decrease in thermal denaturation (Tm) from 42 to 37°C. Dipalmitoylphosphatidylglycerol alone or in combination with dipalmitoylphosphatidylcholine, leads to a decrease in alpha-helical content without an effect on the beta-sheet conformation); Homo sapiens [Rajapaksha 2011]
- 37 °C (approximately, melting temperature in the presence of zwitterionically charged dipalmitoylphosphatidylcholine vesicles or an equal mixture of zwitterionic vesicles and anionic vesicles); Homo sapiens [Rajapaksha 2011]
- 42 °C (Tm in the absence of any lipid); Homo sapiens [Rajapaksha 2011]
- 42 °C (melting temperature in the absence of lipid); Homo sapiens [Rajapaksha 2011]
- 55 °C (50 min, in microsomes 40-55% loss of activity, solubilized 80% loss of activity); Gallus gallus [Armstrong 1982]
- 60 °C (microsomal fraction, inactivation); Gallus gallus [Armstrong 1982]
- 65 °C (complete denaturation); Homo sapiens [Rajapaksha 2011]

Storage:
- -20°C, 2 mM potassium phosphate buffer, pH 7.0, 50% glycerol, 18 months, 50-70% loss of activity; Pseudomonas sp. [Shikita 1979]
- -80°C, 0.1 M potassium phosphate buffer, pH 7.4, 10 mg protein/ml, at least 3 months; Bos taurus [Hiwatashi 1985]

Crystal structure:
- modified enzyme; Homo sapiens [Thomas 2001]

Cloning:
- cloned from the ear-side gland, expression in Escherichia coli; Bufo gargarizans [Xu 2018]
- cloning of the cDNA encoding 3beta-HSD from an adrenal library, DNA and amino acid sequence determination and analysis, phylogenetic analysis; Cavia porcellus [Durocher 2005]
- DNA and amino acid sequence determination and analysis, tissue-specific expression analysis; Sus scrofa [Nicolau-Solano 2006]
- DNA and amino acid sequence determination and analysis, transient and stable expression of the virus enzyme in Epithelioma papulosum cyprini cells, expression as EGFP-fusion protein exclusively in host cell mitochondria, enzyme overexpression does not influence viral replication or cell growth, but does suppress virus-induced cytopathic effects; Rana grylio iridovirus [Sun 2006]
- expressed in MA-10 cells; Homo sapiens [Martin 2005]
- expressed in Sf9 cells using the baculovirus system; Homo sapiens [Rajapaksha 2011, Prasad 2012, Thomas 2010]
- expressed in Sf9 insect cells; Homo sapiens [Thomas 2008]
- expression analysis in abdominal aorta of 28 samples from japanese patients; Homo sapiens [Nakamura 2005]
- expression analysis of the enzyme in sciatic nerves; Rattus norvegicus [Coirini 2003b]
- expression in 293 human fetal kidney cells; Cricetinae [Rogerson 1995]
- expression in baculoviral system; Homo sapiens [Prasad 2012]
- expression in COS-1 monkey kidney tumor cells; Rattus norvegicus, Oncorhynchus mykiss [Lorence 1991, Sakai 1994]
- expression in Escherichia coli, His-tag; Digitalis lanata [Herl 2007]
- expression in Mycobacterium smegmatis; Mycobacterium tuberculosis [Yang 2007]
- expression in Sf9 cells; Homo sapiens [Thomas 2002a, Thomas 2002b, Ohno 2004, Thomas 2004b]
- expression in Sf9 insect cells; Homo sapiens [Thomas 2004a, Thomas 2004b]
- expression in Spodoptera fungiperda insect cells; Homo sapiens [Nash 1994]
- expression of 3beta HSD I and III in COS-1 cells; Mus musculus [Clarke 1993]
- expression of 3beta HSD I, III, IV, V or VI in COS-7 cells; Mus musculus [Abbaszade 1997]
- expression of soluble wild-type and mutant isozyme 3beta-HSD1 in Spodoptera frugiperda Sf9 cells using the baculovirus transfection system; Homo sapiens [Thomas 2002b, Thomas 2005]
- expression of soluble wild-type and mutant isozyme 3beta-HSD2 in Spodoptera frugiperda Sf9 cells using the baculovirus transfection system; Homo sapiens [Thomas 2002b, Thomas 2005]
- expression of the chimeric S194G-1 mutant of the enzyme (3beta-HSD1); Homo sapiens [Pham 2017]
- expression of the isozyme type II in Spodoptera frugiperda Sf9 cells using the baculovirus transfection system; Homo sapiens [Ohno 2004]
- gene HSD3B2, analysis of expression and its regulation involving Nur77 factors in H295R and MA-10 cell lines, overview; Homo sapiens [Martin 2005]
- overexpression of the enzyme (Sl3bHSD1) in potato hairy roots; Solanum lycopersicum [Lee 2019]
- overexpression with his6-tag, using a baculovirus expression system; Homo sapiens [Huang 2000, Thomas 2001, Thomas 1999]
- transient expression of HSD I and II cDNA in HeLa cells; Homo sapiens, Rattus norvegicus [Labrie 1992]
- transient functional expression in HEK293T cells; Canis lupus familiaris [Kowalewski 2006]

Purification:
- native enzyme to homogeneity by streptomycin and ammonium sulfate precipitation, ion exchange chromatography, gel filtration, and affinity chromatography on an NAD+-linked resin, thereby separation from 3alpha-hydroxysteroid dehydrogenase, EC 1.1.1.50; Pseudomonas sp. [Shikita 1979]
- partial; Streptomyces griseocarneus [Kerenyi 1975]
- purification of the chimeric S194G-1 mutant of the enzyme (3beta-HSD1); Homo sapiens [Pham 2017]
- purified from Sf9 cells in the presence of the low-CMC detergent, Igepal CO 720, using a DEAE ion exchange column; Homo sapiens [Prasad 2012]
- recombinant 3beta-HSD; Homo sapiens [Thomas 2002a, Thomas 2004b]
- recombinant 3beta-HSD type 2; Homo sapiens [Thomas 2002a, Thomas 2004b]
- recombinant 3beta-HSD1; Homo sapiens [Thomas 2002b, Thomas 2004a]
- recombinant protein; Mycobacterium tuberculosis, Digitalis lanata [Yang 2007, Herl 2007]
- recombinant soluble wild-type and mutant isozyme 3beta-HSD1 from Sf9 insect cells; Homo sapiens [Thomas 2005]
- recombinant soluble wild-type and mutant isozyme 3beta-HSD2 from Sf9 insect cells; Homo sapiens [Thomas 2005]

Renaturation:
- between pH 7.4 and 4.5, isoform 3betaHSD2 retains its primarily-helical character with a decrease in alpha-helical content at lower pH values, whereas the beta-sheet content remains unchanged throughout. Titrating the pH back to 7.4 restores the original conformation within 25 min. Metabolic conversion assays indicate peak 3betaHSD2 activity at pH 4.5 with 2fold more progesterone synthesized at pH 4.5 than at pH 3.5 and 7.4. Increasing the 3betaSD2 concentration from 1 to 40 microg results in a 7fold increase in progesterone at pH 4.5, but no change at pH 7.4. Incubation with guanidinum hydrochloride shows a three-step cooperative unfolding of 3betaHSD2 from pH 7.4 to 4.5, possibly due to the native state unfolding to the intermediate ion core state. With further decreases in pH, increasing concentrations of guanidinum hydrochloride lead to rapid two-step unfolding that may represent complete loss of structure; Homo sapiens [Prasad 2012]
- enzyme interacts strongly with a mixture of dipalmitoylphosphatidylglycerol and dipalmitoylphosphatidylcholine. It becomes less stable when incubated with the individual lipids. Dipalmitoylphosphatidylglycerol, alone or in combination with dipalmitoylphosphatidylcholine, leads to a decrease in alpha-helical content without an effect on the beta-sheet conformation. With the exception of the 20 N-terminal amino acids, mixed vesicles protect the enzyme from trypsin digestion. Protein incubated with dipalmitoylphosphatidylcholine is only partially protected; Homo sapiens [Rajapaksha 2011]

Application:
- diagnostics (HSD3B1 mRNA levels may be able to identify oocytes capable of producing euploid embryos); Homo sapiens [Kordus 2019]
- medicine (3beta-hydroxysteroid dehydrogenase protein is present in the glandular epithelia and endothelia of blood vessels without difference in distribution pattern between normal and hyperplastic prostate); Ovis aries [Yarim 2006]
- medicine (identification of 17 single nucleotide polymorphisms in isoforms Hsd3B1 and Hsd3B2. Analysis of polymorphism locations, alterations in nucleotide and amino acid sequences and frequencies of the polymorphisms. None of the polymorphisms alters cellular localization of the enzyme); Homo sapiens [Wang 2007]
- medicine (identification of mutations L341P, W355stop, and R355stop, in HSD3B2 gene in neonates with classical 3beta-hydroxysteroid dehydrogenase type II deficiency and under-virilization); Homo sapiens [Welzel 2008]
- medicine (in aldosterone-producing adenoma, isoform HSD3B2 mRNA is significantly more abundant than HSD3B1 mRNA, but only HSD3B1 mRNA significantly correlates with CYP11B2 (aldosterone synthase) mRNA and plasma aldosterone concentration of the patients. A significant correlation is also detected between isoform HSD3B1 and CYP11B2. In KCNJ5 mutated aldosterone-producing adenoma, CYP11B2 mRNA and HSD3B1 mRNA are significantly higher than those of wild-type aldosterone-producing adenoma); Homo sapiens [Konosu-Fukaya 2015]
- medicine (in aldosterone-producing adenoma, isoform HSD3B2 mRNA is significantly more abundant than HSD3B1 mRNA, but only HSD3B1 mRNA significantly correlates with CYP11B2 (aldosterone synthase) mRNA and plasma aldosterone concentration of the patients. Isoform HSD3B2 immunoreactivity is detected in the great majority of aldosterone-producing adenoma); Homo sapiens [Konosu-Fukaya 2015]
- medicine (patient with inborn error of bile acid metabolism, that is, 3beta-hydroxy-DELTA5-C27-steroid dehydrogenase/isomerase deficienc, receives as treatment chenodeoxycholic acid and cholic acid, orally administered for 10 years. After the oral bile acid therapy, the biochemical liver function values and serum alanine aminotransferase and total bilirubin levels are maintained at normal levels, while the 3beta,7alpha-dihydroxy- and 3beta,7alpha,12alpha-trihydroxy-5-cholenoic acid levels significantly decrease. The patient gave birth to a healthy boy and a girl during the 10-year follow-up period); Homo sapiens [Nittono 2010]
- medicine (twenty-four hours after bilateral contusion of the medial prefrontal cortex, similar levels of 3beta-hydroxysteroid dehydrogenase mRNA expression are observed in males and pseudopregnant females in the non-injured group, with a significant decrease in the 3beta-hydroxysteroid dehydrogenase mRNA expression in the contusion site within the frontal cortex in both males and pseudopregnant females. In all other regions analyzed, 3beta-hydroxysteroid dehydrogenase mRNA expression is not affected by traumatic brain injury and there is no difference between males and pseudopregnant females); Rattus norvegicus [Meffre 2007]
- medicine in a female patient with pseudo-hermaphrodism caused by an androgen-producing adrenocortical tumor. The activities of 3beta-hydroxysteroid dehydrogenase 2 and CYP17 in the tumor tissue are higher than those in the normal tissue, whereas the activity of 17beta?hydroxysteroid dehydrogenase 3 is lower. The mRNA levels of 3beta-hydroxysteroid dehydrogenase 2 and CYP17 are higher and the levels of 17beta-hydroxysteroid dehydrogenase 3 and LH/hCG receptor are lower in the tumor tissue compared with those of the normal tissue; Homo sapiens [Yang 2016]
- nutrition (expression of hepatic but not testicular 3beta-hydroxysteroid dehydrogenase shows a negative relationship with the level of backfat androsterone and is accompanied by a reduced rate of the hepatic androsterone clearance. Low expression of enzyme protein in the liver of high androsterone pigs is accompanied by a reduced level of enzyme mRNA); Sus scrofa [Nicolau-Solano 2007]
- nutrition (independent of castration method, all castrated pigs show greater mRNA and protein expression of 3beta-HSD and lower levels of all steroids in plasma compared with entire males. There is a strong correlation between mRNA and protein expression of 3beta-HSD and steroid levels); Sus scrofa [Rasmussen 2012]

Names used:
- the enzyme belongs to the short chain dehydrogenase/reductase family; Homo sapiens [Pletnev 2006]
- 3 beta- and steroid deltaisomerase 1; Homo sapiens [Kordus 2019]
- 3-beta-hydroxysteroid dehydrogenase; Homo sapiens, Sus scrofa [Konosu-Fukaya 2015, Chen 2015]
- 3-beta-hydroxysteroid dehydrogenase type-2; Homo sapiens [Thomas 2015]
- 3beta hydroxysteroid dehydrogenase; Rattus norvegicus [Parthasarathy 2008]
- 3beta-HSD; Pseudomonas sp., Rattus norvegicus, Rana grylio iridovirus, Homo sapiens, Sus scrofa, Canis lupus familiaris, Cavia porcellus, Taenia crassiceps, Taenia solium, Heteropneustes fossilis [Shikita 1979, Coirini 2003a, Coirini 2003b, McVey 2003, Sun 2006, Nakamura 2005, Nicolau-Solano 2006, Kowalewski 2006, Lacey 2005, Durocher 2005, Parthasarathy 2008, Hu 2009, Fernandez Presas 2008, Wojciechowicz 2013, Ryzhavskii 2013, Mishra 2017, Ando 2016]
- 3beta-HSD type II; Homo sapiens [Ohno 2004]
- 3beta-HSD1; Homo sapiens [Thomas 2002b, Thomas 2005, Thomas 2009, Zhao 2011, Thomas 2010, Pham 2017]
- 3beta-HSD1 (isoform); Homo sapiens [Thomas 2008]
- 3beta-HSD2; Homo sapiens [Thomas 2005, Martin 2005, Thomas 2010, Pham 2017]
- 3beta-HSD2 (isoform); Homo sapiens [Thomas 2008]
- 3beta-HSD22; Homo sapiens [Thomas 2002b]
- 3beta-HSD_1; Homo sapiens [Pletnev 2006]
- 3beta-hydroxysteroid dehydrogenase; Rattus norvegicus, Homo sapiens, Sus scrofa, Canis lupus familiaris, Taenia crassiceps, Taenia solium, Mycobacterium tuberculosis, Heteropneustes fossilis, Bufo gargarizans [McVey 2003, Nakamura 2005, Nicolau-Solano 2006, Kowalewski 2006, Lacey 2005, Hu 2009, Fernandez Presas 2008, Thomas 2011a, Prasad 2012, Ryzhavskii 2013, Mishra 2017, Ando 2016, Zhang 2019, Xu 2018]
- 3beta-hydroxysteroid dehydrogenase 1; Homo sapiens [Thomas 2009]
- 3beta-hydroxysteroid dehydrogenase 2; Homo sapiens [Yang 2016]
- 3beta-hydroxysteroid dehydrogenase type 1; Homo sapiens, Mus musculus [Thomas 2002a, Thomas 2004a, Thomas 2004b, Lysiak 2009, Pham 2017]
- 3beta-hydroxysteroid dehydrogenase type 1 (isoform); Homo sapiens [Thomas 2008]
- 3beta-hydroxysteroid dehydrogenase type 2; Homo sapiens [Thomas 2002a, Thomas 2002b, Thomas 2004b, Nakamura 2011]
- 3beta-hydroxysteroid dehydrogenase type 2 (isoform); Homo sapiens [Thomas 2008]
- 3beta-hydroxysteroid dehydrogenase type 2 and; Homo sapiens [Louw-du Toit 2016]
- 3beta-hydroxysteroid dehydrogenase type II; Homo sapiens [Ohno 2004]
- 3beta-hydroxysteroid dehydrogenase type1; Homo sapiens [Thomas 2002b]
- 3beta-hydroxysteroid dehydrogenase/3-ketosteroid reductase; Solanum lycopersicum [Lee 2019]
- 3beta-hydroxysteroid dehydrogenase/DELTA5-DELAT4 isomerase type 2; Homo sapiens [Martin 2005]
- 3beta-hydroxysteroid dehydrogenase/DELTA5-DELTA4 isomerase; Rana grylio iridovirus [Sun 2006]
- 3beta-hydroxysteroid dehydrogenase/DELTA5-DELTA4-isomerase; Cavia porcellus [Durocher 2005]
- 3beta-hydroxysteroid dehydrogenase/DELTA5-DELTA4-isomerase type II; Homo sapiens [Ohno 2004]
- 3beta-hydroxysteroid dehydrogenase/isomerase; Pseudomonas sp., Rattus norvegicus [Shikita 1979, Coirini 2003b]
- 3beta-hydroxysteroid dehydrogenase/isomerase type 1; Homo sapiens [Pletnev 2006]
- 3beta-hydroxysteroid dehydrogenase/steroid DELTA5,4-isomerase; Homo sapiens [Zhu 2019]
- 3betaHSD; Sus scrofa, Bufo gargarizans [Rasmussen 2012, Chen 2015, Xu 2018]
- 3betaHSD1; Mus musculus [Lysiak 2009]
- 3betaHSD2; Homo sapiens, Sus scrofa [Rajapaksha 2011, Pawlak 2011, Prasad 2012, Thomas 2015, Louw-du Toit 2016]
- DHRS4; Homo sapiens [Matsunaga 2008]
- HSD2; Homo sapiens [Yang 2016]
- HSD3B; Sus scrofa, Homo sapiens [Rasmussen 2012, Kordus 2019]
- HSD3B1; Sus scrofa, Homo sapiens [Smolinska 2016, Ota 2014, Konosu-Fukaya 2015, Zhu 2019]
- HSD3B1 (isoform); Homo sapiens [Konosu-Fukaya 2015]
- HSD3B2; Homo sapiens [Nakamura 2011, Konosu-Fukaya 2015, Zhang 2019]
- HSD3B2 (isoform); Homo sapiens [Konosu-Fukaya 2015]
- Hsd3b6; Mus musculus [Yamamura 2014]
- HSDB1; Sus scrofa [Wojciechowicz 2013]
- HSDH; Rattus norvegicus [Ryzhavskii 2013]
- Sl3betaHSD1; Solanum lycopersicum [Lee 2019]
- Solyc01g73640; Solanum lycopersicum [Lee 2019]
- type 1 3beta-hydroxysteroid dehydrogenase; Homo sapiens [Thomas 2002b]
- type 1 3beta-hydroxysteroid dehydrogenase/isomerase; Homo sapiens [Thomas 2005]

References:
[Hiwatashi 1985] Hiwatashi, A.; Hamamoto, I.; Ichikawa, Y. Purification and kinetic properties of 3beta-hydroxysteroid dehydrogenase from bovine adrenocortical microsomes (1985), J. Biochem., 98, 1519-1526.
[Shikita 1979] Shikita, M.; Talalay, P. Preparation of highly purified 3alpha- and 3beta-hydroxysteroid dehydrogenases from Pseudomonas sp (1979), Anal. Biochem., 95, 286-292.
[Rabe 1982] Rabe, T.; Brandstetter, K.; Kellermann, J.; Runnebaum, B. Partial characterization of placental 3beta-hydroxysteroid dehydrogenase (EC 1.1.1.145), delta 4-5isomerase (EC 5.3.3.1) in human term placental mitochondria (1982), J. Steroid Biochem., 17, 427-433.
[Armstrong 1982] Armstrong, D.G. Properties of 5-ene-3beta-hydroxysteroid dehydrogenase in granulosa tissue from the domestic fowl (Gallus domesticus) (1982), J. Steroid Biochem., 17, 225-230.
[Kerenyi 1975] Kerenyi, G.; Szentirmai, A.; Natonek, M. Properties of delta5-3beta-hydroxysteroid oxidoreductase isolated from Streptomyces griseocarneus (1975), Acta Microbiol. Acad. Sci. Hung., 22, 487-496.
[Clarke 1993] Clarke, T.R.; Bain, P.A.; Sha, L.; Payne, A.H. Enzyme characteristics of two distinct forms of mouse 3beta-hydroxysteroid dehydrogenase/DELTA5-DELTA4-isomerase complementary deoxyribonucleic acids expressed in COS-1 cells (1993), Endocrinology, 132, 1971-1976.
[Abbaszade 1997] Abbaszade, I.G.; Arensburg, J.; Park, C.H.; Kasa-Vubu, J.Z.; Orly, J.; Payne, A.H. Isolation of a new mouse 3beta-hydroxysteroid dehydrogenase isoform, 3beta-HSD VI, expressed during early pregnancy (1997), Endocrinology, 138, 1392-1399.
[Huang 2000] Huang, Y.W.; Lu, M.L.; Qi, H.; Lin, S.X. Membrane-bound human 3beta-hydroxysteroid dehydrogenase: overexpression with his-tag using a baculvirus system and single-step purification (2000), Protein Expr. Purif., 18, 169-174.
[Thomas 2001] Thomas, J.L.; Mason, J.I.; Blanco, G.; Veisaga, M.L. The engineered, cytosolic form of human type I 3beta-hydroxysteroid dehydrogenase/isomerase: purification, characterization and crystallization (2001), J. Mol. Endocrinol., 27, 77-83.
[Thomas 1999] Thomas, J.L.; Evans, B.W.; Blanco, G.; Mason, J.I.; Strickler, R.C. Creation of a fully active, cytosolic form of human type I 3beta-hydroxysteroid dehydrogenase/isomerase by the deletion of a membrane-spanning domain (1999), J. Mol. Endocrinol., 23, 231-239.
[Labrie 1992] Labrie, F.; Simard, J.; Luu-The, V.; Pelletier, G.; Belanger, A.; Lachance, Y.; Zhao, H.F.; Labrie, C.; Breton, N.; de Launoit, Y.; et al. Structure and tissue-specific expression of 3beta-hydroxysteroid dehydrogenase/5-ene-4-ene isomerase genes in human and rat classical and peripheral steroidogenic tissues (1992), J. Steroid Biochem. Mol. Biol., 41, 421-435.
[Lorence 1991] Lorence, M.C.; Naville, D.; Graham-Lorence, S.E.; Mack, S.O.; Murry, B.A.; Trant, J.M.; Mason, J.I. 3beta-Hydroxysteroid dehydrogenase/DELTA 5-4-isomerase expression in rat and characterization of the testis isoform (1991), Mol. Cell. Endocrinol., 80, 21-31.
[Sakai 1994] Sakai, N.; Tanaka, M.; Takahashi, M.; Fukada, S.; Mason, J.I.; Nagahama, Y. Ovarian 3beta-hydroxysteroid dehydrogenase/DELTA5-4-isomerase of rainbow trout: its cDNA cloning and properties of the enzyme expressed in a mammalian cell (1994), FEBS Lett., 350, 309-313.
[Rogerson 1995] Rogerson, F.M.; LeHoux, J.G.; Mason, J.I. Expression and characterization of isoforms of 3beta-hydroxysteroid dehydrogenase/delta 5->4-isomerase in the hamster (1995), J. Steroid Biochem. Mol. Biol., 55, 481-487.
[Nash 1994] Nash, W.E.; Mercer, R.W.; Blanco, G.; Strickler, R.C.; Mason, J.I.; Thomas, J.L. Over-expression of human type I (placental) 3beta-hydroxy-5-ene-steroid dehydrogenase/isomerase in insect cells infected with recombinant baculovirus (1994), J. Steroid Biochem. Mol. Biol., 50, 235-240.
[Thomas 2002a] Thomas, J.L.; Mason, J.I.; Brandt, S.; Norris, W. Differences in substrate and inhibitor kinetics of human type 1 and type 2 3beta-hydroxysteroid dehydrogenase are explained by the type 1 mutant, H156Y (2002), Endocr. Res., 28, 471-475.
[Thomas 2002b] Thomas, J.L.; Mason, J.I.; Brandt, S.; Spencer, B.R., Jr.; Norris, W. Structure/function relationships responsible for the kinetic differences between human type 1 and type 2 3beta-hydroxysteroid dehydrogenase and for the catalysis of the type 1 activity (2002), J. Biol. Chem., 277, 42795-42801.
[Thomas 2004a] Thomas, J.L.; Duax, W.L.; Addlagatta, A.; Scaccia, L.A.; Frizzell, K.A.; Carloni, S.B. Serine 124 completes the Tyr, Lys and Ser triad responsible for the catalysis of human type 1 3beta-hydroxysteroid dehydrogenase (2004), J. Mol. Endocrinol., 33, 253-261.
[Coirini 2003a] Coirini, H.; Gouezou, M.; Delespierre, B.; Liere, P.; Pianos, A.; Eychenne, B.; Schumacher, M.; Guennoun, R. Characterization and regulation of the 3beta-hydroxysteroid dehydrogenase isomerase enzyme in the rat sciatic nerve (2003), J. Neurochem., 84, 119-126.
[Coirini 2003b] Coirini, H.; Gouezou, M.; Delespierre, B.; Schumacher, M.; Guennoun, R. 3 beta-hydroxysteroid dehydrogenase isomerase (3beta-HSD) activity in the rat sciatic nerve: kinetic analysis and regulation by steroids (2003), J. Steroid Biochem. Mol. Biol., 85, 89-94.
[McVey 2003] McVey, M.J.; Cooke, G.M. Inhibition of rat testis microsomal 3b-hydroxysteroid dehydrogenase activity by tributyltin (2003), J. Steroid Biochem. Mol. Biol., 86, 99-105.
[Ohno 2004] Ohno, S.; Matsumoto, N.; Watanabe, M.; Nakajin, S. Flavonoid inhibition of overexpressed human 3beta-hydroxysteroid dehydrogenase type II (2004), J. Steroid Biochem. Mol. Biol., 88, 175-182.
[Thomas 2004b] Thomas, J.L.; Duax, W.L.; Addlagatta, A.; Kacsoh, B.; Brandt, S.E.; Norris, W.B. Structure/function aspects of human 3beta-hydroxysteroid dehydrogenase (2004), Mol. Cell. Endocrinol., 215, 73-82.
[Qujeq 2002] Qujeq, D. Development of a quantitative assay method for 3 beta-hydroxy-DELTA 5-steroid dehydrogenase in the rat testis (2002), Steroids, 67, 1071-1077.
[Thomas 2005] Thomas, J.L.; Boswell, E.L.; Scaccia, L.A.; Pletnev, V.; Umland, T.C. Identification of key amino acids responsible for the substantially higher affinities of human type 1 3beta-hydroxysteroid dehydrogenase/isomerase (3b-HSD1) for substrates, coenzymes, and inhibitors relative to human 3b-HSD2 (2005), J. Biol. Chem., 280, 21321-21328.
[Sun 2006] Sun, W.; Huang, Y.; Zhao, Z.; Gui, J.; Zhang, Q. Characterization of the Rana grylio virus 3beta-hydroxysteroid dehydrogenase and its novel role in suppressing virus-induced cytopathic effect (2006), Biochem. Biophys. Res. Commun., 351, 44-50.
[Nakamura 2005] Nakamura, Y.; Suzuki, T.; Inoue, T.; Tazawa, C.; Moriya, T.; Saito, H.; Ishibashi, T.; Takahashi, S.; Yamada, S.; Sasano, H. 3beta-hydroxysteroid dehydrogenase in human aorta (2005), Endocr. J., 52, 111-115.
[Martin 2005] Martin, L.J.; Tremblay, J.J. The human 3beta-hydroxysteroid dehydrogenase/DELTA5-DELTA4 isomerase type 2 promoter is a novel target for the immediate early orphan nuclear receptor Nur77 in steroidogenic cells (2005), Endocrinology, 146, 861-869.
[Nicolau-Solano 2006] Nicolau-Solano, S.I.; McGivan, J.D.; Whittington, F.M.; Nieuwhof, G.J.; Wood, J.D.; Doran, O. Relationship between the expression of hepatic but not testicular 3beta-hydroxysteroid dehydrogenase with androstenone deposition in pig adipose tissue (2006), J. Anim. Sci., 84, 2809-2817.
[Kowalewski 2006] Kowalewski, M.P.; Mason, J.I.; Howie, A.F.; Morley, S.D.; Schuler, G.; Hoffmann, B. Characterization of the canine 3beta-hydroxysteroid dehydrogenase and its expression in the corpus luteum during diestrus (2006), J. Steroid Biochem. Mol. Biol., 101, 254-262.
[Pletnev 2006] Pletnev, V.Z.; Thomas, J.L.; Rhaney, F.L.; Holt, L.S.; Scaccia, L.A.; Umland, T.C.; Duax, W.L. Rational proteomics V: structure-based mutagenesis has revealed key residues responsible for substrate recognition and catalysis by the dehydrogenase and isomerase activities in human 3beta-hydroxysteroid dehydrogenase/isomerase type 1 (2006), J. Steroid Biochem. Mol. Biol., 101, 50-60.
[Lacey 2005] Lacey, M.; Bohday, J.; Fonseka, S.M.; Ullah, A.I.; Whitehead, S.A. Dose-response effects of phytoestrogens on the activity and expression of 3beta-hydroxysteroid dehydrogenase and aromatase in human granulosa-luteal cells (2005), J. Steroid Biochem. Mol. Biol., 96, 279-286.
[Durocher 2005] Durocher, F.; Sanchez, R.; Ricketts, M.L.; Labrie, Y.; Laudet, V.; Simard, J. Characterization of the guinea pig 3beta-hydroxysteroid dehydrogenase/DELTA5-DELTA4-isomerase expressed in the adrenal gland and gonads (2005), J. Steroid Biochem. Mol. Biol., 97, 289-298.
[Meffre 2007] Meffre, D.; Delespierre, B.; Gouezou, M.; Schumacher, M.; Stein, D.G.; Guennoun, R. 3beta-Hydroxysteroid dehydrogenase/5-ene-4-ene isomerase mRNA expression in rat brain: effect of pseudopregnancy and traumatic brain injury (2007), J. Steroid Biochem. Mol. Biol., 104, 293-300.
[Nicolau-Solano 2007] Nicolau-Solano, S.I.; Whittington, F.M.; Wood, J.D.; Doran, O. Relationship between carcass weight, adipose tissue androstenone level and expression of the hepatic 3beta -hydroxysteroid dehydrogenase in entire commercial pigs (2007), Animal, 1, 1053-1059.
[Matsunaga 2008] Matsunaga, T.; Endo, S.; Maeda, S.; Ishikura, S.; Tajima, K.; Tanaka, N.; Nakamura, K.T.; Imamura, Y.; Hara, A. Characterization of human DHRS4: An inducible short-chain dehydrogenase/reductase enzyme with 3beta-hydroxysteroid dehydrogenase activity (2008), Arch. Biochem. Biophys., 477, 339-347.
[Yang 2007] Yang, X.; Dubnau, E.; Smith, I.; Sampson, N.S. Rv1106c from Mycobacterium tuberculosis is a 3beta-hydroxysteroid dehydrogenase (2007), Biochemistry, 46, 9058-9067.
[Yarim 2006] Yarim, M.; Karahan, S.; Kabakci, N.; Atmaca, T. Immunolocalization of 3beta-hydroxysteroid dehydrogenase in normal and hyperplastic ram prostates (2006), Domest. Anim. Endocrinol., 30, 17-27.
[Welzel 2008] Welzel, M.; Wuestemann, N.; Simic-Schleicher, G.; Doerr, H.G.; Schulze, E.; Shaikh, G.; Clayton, P.; Groetzinger, J.; Holterhus, P.M.; Riepe, F.G. Carboxyl-terminal mutations in 3beta-hydroxysteroid dehydrogenase type II cause severe salt-wasting congenital adrenal hyperplasia (2008), J. Clin. Endocrinol. Metab., 93, 1418-1425.
[Wang 2007] Wang, L.; Salavaggione, E.; Pelleymounter, L.; Eckloff, B.; Wieben, E.; Weinshilboum, R. Human 3beta-hydroxysteroid dehydrogenase types 1 and 2: Gene sequence variation and functional genomics (2007), J. Steroid Biochem. Mol. Biol., 107, 88-99.
[Herl 2007] Herl, V.; Frankenstein, J.; Meitinger, N.; Mueller-Uri, F.; Kreis, W. Delta5-3beta-hydroxysteroid dehydrogenase (3betaHSD) from Digitalis lanata. Heterologous expression and characterisation of the recombinant enzyme (2007), Planta Med., 73, 704-710.
[Thomas 2008] Thomas, J.L.; Mack, V.L.; Glow, J.A.; Moshkelani, D.; Terrell, J.R.; Bucholtz, K.M. Structure/function of the inhibition of human 3beta-hydroxysteroid dehydrogenase type 1 and type 2 by trilostane (2008), J. Steroid Biochem. Mol. Biol., 111, 66-73.
[Lysiak 2009] Lysiak, J.J.; Kirby, J.L.; Tremblay, J.J.; Woodson, R.I.; Reardon, M.A.; Palmer, L.A.; Turner, T.T. Hypoxia-inducible factor-1alpha is constitutively expressed in murine Leydig cells and regulates 3beta-hydroxysteroid dehydrogenase type 1 promoter activity (2009), J. Androl., 30, 146-156.
[Parthasarathy 2008] Parthasarathy, C.; Balasubramanian, K. Effects of corticosterone deficiency and its replacement on Leydig cell steroidogenesis (2008), J. Cell. Biochem., 104, 1671-1683.
[Hu 2009] Hu, G.X.; Zhou, H.Y.; Li, X.W.; Chen, B.B.; Xiao, Y.C.; Lian, Q.Q.; Liang, G.; Kim, H.H.; Zheng, Z.Q.; Hardy, D.O.; Ge, R.S. The (+)- and (-)-gossypols potently inhibit both 3beta-hydroxysteroid dehydrogenase and 17beta-hydroxysteroid dehydrogenase 3 in human and rat testes (2009), J. Steroid Biochem. Mol. Biol., 115, 14-19.
[Thomas 2009] Thomas, J.L.; Bucholtz, K.M.; Sun, J.; Mack, V.L.; Kacsoh, B. Structural basis for the selective inhibition of human 3beta-hydroxysteroid dehydrogenase 1 in human breast tumor MCF-7 cells (2009), Mol. Cell. Endocrinol., 301, 174-182.
[Fernandez Presas 2008] Fernandez Presas, A.M.; Valdez, R.A.; Willms, K.; Romano, M.C. The key steroidogenic enzyme 3beta-hydroxysteroid dehydrogenase in Taenia solium and Taenia crassiceps (WFU) (2008), Parasitol. Res., 103, 847-852.
[Nittono 2010] Nittono, H.; Takei, H.; Unno, A.; Shimizu, T.; Kobayashi, M.; Koike, M.; Murai, T.; Kurosawa, T.; Thoma, M. 3?-hydroxy-??-C??-steroid dehydrogenase/isomerase deficiency in a patient who underwent oral bile acid therapy for 10 years and delivered two healthy infants. (2010), Pediatr. Internat., 52, e192-e195.
[Rajapaksha 2011] Rajapaksha, M.; Thomas, J.L.; Streeter, M.; Prasad, M.; Whittal, R.M.; Bell, J.D.; Bose, H.S. Lipid-mediated unfolding of 3beta-hydroxysteroid dehydrogenase 2 is essential for steroidogenic activity (2011), Biochemistry, 50, 11015-11024.
[Thomas 2011a] Thomas, S.T.; Yang, X.; Sampson, N.S. Inhibition of the M. tuberculosis 3beta-hydroxysteroid dehydrogenase by azasteroids (2011), Bioorg. Med. Chem. Lett., 21, 2216-2219.
[Pawlak 2011] Pawlak, K.J.; Prasad, M.; Thomas, J.L.; Whittal, R.M.; Bose, H.S. Inner mitochondrial translocase Tim50 interacts with 3beta-hydroxysteroid dehydrogenase type 2 to regulate adrenal and gonadal steroidogenesis (2011), J. Biol. Chem., 286, 39130-39140.
[Prasad 2012] Prasad, M.; Thomas, J.L.; Whittal, R.M.; Bose, H.S. Mitochondrial 3beta-hydroxysteroid dehydrogenase enzyme activity requires reversible pH-dependent conformational change at the intermembrane space (2012), J. Biol. Chem., 287, 9534-9546.
[Zhao 2011] Zhao, Y.; Xiao, J. Homology modeling and molecular dynamics simulation studies of human type 1 3beta-hydroxysteroid dehydrogenase: Toward the understanding of cofactor specificity (2011), J. Comput. Chem., 32, 33-42.
[Wojciechowicz 2013] Wojciechowicz, B.; Kotwica, G.; Kolakowska, J.; Franczak, A. The activity and localization of 3beta-hydroxysteroid dehydrogenase/DELTA(5)-DELTA(4) isomerase and release of androstenedione and progesterone by uterine tissues during early pregnancy and the estrous cycle in pigs (2013), J. Reprod. Dev., 59, 49-58.
[Thomas 2010] Thomas, J.L.; Mack, V.L.; Sun, J.; Terrell, J.R.; Bucholtz, K.M. The functions of key residues in the inhibitor, substrate and cofactor sites of human 3beta-hydroxysteroid dehydrogenase type 1 are validated by mutagenesis (2010), J. Steroid Biochem. Mol. Biol., 120, 192-199.
[Nakamura 2011] Nakamura, Y.; Xing, Y.; Hui, X.G.; Kurotaki, Y.; Ono, K.; Cohen, T.; Sasano, H.; Rainey, W.E. Human adrenal cells that express both 3?-hydroxysteroid dehydrogenase type 2 (HSD3B2) and cytochrome b5 (CYB5A) contribute to adrenal androstenedione production (2011), J. Steroid Biochem. Mol. Biol., 123, 122-126.
[Rasmussen 2012] Rasmussen, M.; Brunius, C.; Ekstrand, B.; Zamaratskaia, G. Expression of hepatic 3beta-hydroxysteroid dehydrogenase and sulfotransferase 2A1 in entire and castrated male pigs (2012), Mol. Biol. Rep., 39, 7927-32.
[Ryzhavskii 2013] Ryzhavskii, B.Y.; Zadvornaya, O.V. 3beta-hydroxysteroid dehydrogenase in the brain ependymocytes (2013), Bull. Exp. Biol. Med., 155, 113-114.
[Yang 2016] Yang, G.; Dou, J.; Zhang, X.; Gu, W.; Lv, Z.; DU, J.; Ba, J.; Mu, Y.; Lu, J. Increased 3beta-hydroxysteroid dehydrogenase 2 and 17beta-hydroxylase activities in a virilized adolescent female with adrenal adenoma: A case report (2016), Exp. Ther. Med., 11, 530-534.
[Mishra 2017] Mishra, S.; Chaube, R. Distribution and localization of 3beta-hydroxysteroid dehydrogenase (3beta-HSD) in the brain and its regions of the catfish Heteropneustes fossilis (2017), Gen. Comp. Endocrinol., 241, 80-88.
[Smolinska 2016] Smolinska, N.; Dobrzyn, K.; Kiezun, M.; Szeszko, K.; Maleszka, A.; Kaminski, T. Effect of adiponectin on the steroidogenic acute regulatory protein, P450 side chain cleavage enzyme and 3beta-hydroxysteroid dehydrogenase gene expression, progesterone and androstenedione production by the porcine uterus during early pregnancy (2016), J. Physiol. Pharmacol., 67, 443-456.
[Thomas 2015] Thomas, J.L.; Bose, H.S. Regulation of human 3-beta-hydroxysteroid dehydrogenase type-2 (3betaHSD2) by molecular chaperones and the mitochondrial environment affects steroidogenesis (2015), J. Steroid Biochem. Mol. Biol., 151, 74-84.
[Ota 2014] Ota, T.; Doi, M.; Yamazaki, F.; Yarimizu, D.; Okada, K.; Murai, I.; Hayashi, H.; Kunisue, S.; Nakagawa, Y.; Okamura, H. Angiotensin II triggers expression of the adrenal gland zona glomerulosa-specific 3beta-hydroxysteroid dehydrogenase isoenzyme through de novo protein synthesis of the orphan nuclear receptors NGFIB and NURR1 (2014), Mol. Cell. Biol., 34, 3880-3894.
[Yamamura 2014] Yamamura, K.; Doi, M.; Hayashi, H.; Ota, T.; Murai, I.; Hotta, Y.; Komatsu, R.; Okamura, H. Immunolocalization of murine type VI 3beta-hydroxysteroid dehydrogenase in the adrenal gland, testis, skin, and placenta (2014), Mol. Cell. Endocrinol., 382, 131-138.
[Konosu-Fukaya 2015] Konosu-Fukaya, S.; Nakamura, Y.; Satoh, F.; Felizola, S.J.; Maekawa, T.; Ono, Y.; Morimoto, R.; Ise, K.; Takeda, K.; Katsu, K.; Fujishima, F.; Kasajima, A.; Watanabe, M.; Arai, Y.; Gomez-Sanchez, E.P.; Gomez-Sanchez, C.E.; Doi, M.; Okamura, H.; Sasano, H. 3beta-Hydroxysteroid dehydrogenase isoforms in human aldosterone-producing adenoma (2015), Mol. Cell. Endocrinol., 408, 205-212.
[Chen 2015] Chen, G.; Bai, Y.; Ren, L.; Zhu, D.; Li, Y.; Fang, M.; Al-Kateb, H.; Doran, O. Metabolism of androstenone, 17beta-estradiol and dihydrotestosterone in primary cultured pig hepatocytes and the role of 3beta-hydroxysteroid dehydrogenase in this process (2015), PLoS ONE, 10, e113194.
[Louw-du Toit 2016] Louw-du Toit, R.; Perkins, M.S.; Snoep, J.L.; Storbeck, K.H.; Africander, D. Fourth-generation progestins inhibit 3beta-hydroxysteroid dehydrogenase type 2 and modulate the biosynthesis of endogenous steroids (2016), PLoS ONE, 11, e0164170.
[Ando 2016] Ando, T.; Nishiyama, T.; Takizawa, I.; Ishizaki, F.; Miyashiro, Y.; Takeda, K.; Hara, N.; Tomita, Y. Dihydrotestosterone synthesis pathways from inactive androgen 5alpha-androstane-3beta,17beta-diol in prostate cancer cells: Inhibition of intratumoural 3beta-hydroxysteroid dehydrogenase activities by abiraterone (2016), Sci. Rep., 6, 32198.
[Zhang 2019] Zhang, S.; Mo, J.; Wang, Y.; Ni, C.; Li, X.; Zhu, Q.; Ge, R.S. Endocrine disruptors of inhibiting testicular 3beta-hydroxysteroid dehydrogenase (2019), Chem. Biol. Interact., 303, 90-97 .
[Xu 2018] Xu, D.; Wu, M.; Li, X.; Xia, M.; Liu, D.; Dai, Y.; Yu, Q.; Wu, B.; Wang, D. Cloning, prokaryotic expression and function of the Bufo bufo gargarizans 3beta-hydroxysteroid dehydrogenase (3betaHSD) gene (2018), Int. J. Biol. Macromol., 120, 673-682 .
[Kordus 2019] Kordus, R.J.; Hossain, A.; Corso, M.C.; Chakraborty, H.; Whitman-Elia, G.F.; LaVoie, H.A. Cumulus cell pappalysin-1, luteinizing hormone/choriogonadotropin receptor, amphiregulin and hydroxy-delta-5-steroid dehydrogenase, 3 beta- and steroid delta-isomerase 1 mRNA levels associate with oocyte developmental competence and embryo outcomes (2019), J. Assist. Reprod. Genet., 36, 1457-1469 .
[Pham 2017] Pham, J.H.; Will, C.M.; Mack, V.L.; Halbert, M.; Conner, E.A.; Bucholtz, K.M.; Thomas, J.L. Structure-function relationships for the selective inhibition of human 3beta-hydroxysteroid dehydrogenase type 1 by a novel androgen analog (2017), J. Steroid Biochem. Mol. Biol., 174, 257-264 .
[Lee 2019] Lee, H.J.; Nakayasu, M.; Akiyama, R.; Kobayashi, M.; Miyachi, H.; Sugimoto, Y.; Umemoto, N.; Saito, K.; Muranaka, T.; Mizutani, M. Identification of a 3beta-hydroxysteroid dehydrogenase/ 3-ketosteroid reductase involved in alpha-tomatine biosynthesis in tomato (2019), Plant Cell Physiol., 60, 1304-1315 .
[Zhu 2019] Zhu, Q.; Pan, P.; Chen, X.; Wang, Y.; Zhang, S.; Mo, J.; Li, X.; Ge, R.S. Human placental 3beta-hydroxysteroid dehydrogenase/steroid ?5,4-isomerase 1 Identity, regulation and environmental inhibitors (2019), Toxicology, 425, 152253 .